Type: protein
Organism: Homo sapiens

Targets:
[this protein] is a component of NMDA receptor_2A (complex). PMID 12871085
[this protein] up-regulates the quantity of calcium(2+) (small molecule) by relocalization. PMID 20950656

Regulator: GRIN2A
Identifier: Q12879
Protein name: Glutamate receptor ionotropic, NMDA 2A